Tpi1 (MGI:MGI:98797)
GO-CAM causal activity model. Organism: Mus musculus.

Annotated activities:
- Tpi1 has isomerase activity [PMID 566475]
- Tpi1 acts causally upstream of or within multicellular organism development [PMID 3796661]
- Tpi1 acts causally upstream of or within glycolytic process (occurs in blood) [PMID 15155459]
- Tpi1 acts causally upstream of or within embryo development [PMID 2693209]
- Tpi1 acts causally upstream of or within glucose metabolic process [PMID 2693209]
- Tpi1 has triose-phosphate isomerase activity; occurs in liver [PMID 2693209]
- Tpi1 has triose-phosphate isomerase activity; occurs in erythrocyte [PMID 8417789]
- Tpi1 has triose-phosphate isomerase activity; occurs in blood [PMID 15155459]
- Tpi1 has triose-phosphate isomerase activity; occurs in heart [PMID 17023274, PMID 2693209]
- Tpi1 has triose-phosphate isomerase activity; occurs in blood; occurs in erythrocyte [MGI:MGI:62142]
- Tpi1 has triose-phosphate isomerase activity; occurs in spleen [PMID 2693209]
- Tpi1 has triose-phosphate isomerase activity; occurs in lung [PMID 2693209]
- Tpi1 has triose-phosphate isomerase activity [PMID 204065]
- Tpi1 has triose-phosphate isomerase activity; occurs in metanephros [PMID 2693209]
- Tpi1 has triose-phosphate isomerase activity; occurs in brain [PMID 2693209]
- Tpi1 has triose-phosphate isomerase activity; occurs in muscle tissue [PMID 2693209]